# PADI4
Type: protein
Organism: Homo sapiens
Identifier: Q9UM07
Protein name: Protein-arginine deiminase type-4

Curated causal relations that act on it:
- SMURF1 (E3 ubiquitin-protein ligase SMURF1) acts, with unknown effect, on PADI4 by ubiquitination.
  Evidence (PMID 20804422; in vitro): Recombinant proteins were used to profile substrate ubiquitination by the Smurf1 ubiquitin ligase on a global scale using protein microarrays. T Proteins ubiquitinated on the protein microarray were confirmed as potential substrates of the Smurf1 activity using an off chip in vitro ubiquitination assay.